Organism: Zymomonas mobilis subsp. mobilis (strain ATCC 31821 / ZM4 / CP4)

Sub-pathway: pyridoxal 5'-phosphate from pyridoxamine 5'-phosphate
Step 1 of 1: Pyridoxine/pyridoxamine 5'-phosphate oxidase, gene pdxH (ZMO0851), UniProt Q9RNP3, EC 1.4.3.5
  pyridoxamine 5'-phosphate + O2 + H2O = pyridoxal 5'-phosphate + H2O2 + NH4(+) [RHEA:15817]
  pyridoxine 5'-phosphate + O2 = pyridoxal 5'-phosphate + H2O2 [RHEA:15149]
  Cofactors: FMN
  Evidence for the pathway: by sequence model

Sub-pathway: pyridoxal 5'-phosphate from pyridoxine 5'-phosphate
Step 1 of 1: Pyridoxine/pyridoxamine 5'-phosphate oxidase, gene pdxH (ZMO0851), UniProt Q9RNP3, EC 1.4.3.5
  pyridoxamine 5'-phosphate + O2 + H2O = pyridoxal 5'-phosphate + H2O2 + NH4(+) [RHEA:15817]
  pyridoxine 5'-phosphate + O2 = pyridoxal 5'-phosphate + H2O2 [RHEA:15149]
  Cofactors: FMN
  Function: Catalyzes the oxidation of either pyridoxine 5'-phosphate (PNP) or pyridoxamine 5'-phosphate (PMP) into pyridoxal 5'-phosphate (PLP).
  Evidence for the pathway: by sequence model

Pathway: pyridoxal 5'-phosphate salvage (cofactor metabolism) in Zymomonas mobilis subsp. mobilis (strain ATCC 31821 / ZM4 / CP4).
